IZUMO4
Organism: Homo sapiens
Identifier: Q1ZYL8
Protein name: Izumo sperm-egg fusion protein 4

Regulation collected from pathway and interaction resources:
- AR (Androgen receptor) regulates transcription of IZUMO4 [HTRIdb; PMID 20610535]

Intercellular roles and location: ecm, intracellular, ligand, secreted